multi-drug resistance factors

Organism: Homo sapiens
Source: BioCarta (as imported by the Pathway Interaction Database) mrppathway

Steps (the source gives no order; links and order are inferred where one step's product is used by another):

Step 1
gamma-l-glutamyl-l-cysteinyl-glycine + Alkylating xenobiotics → GS-conjugates [cytoplasm]
Enzyme or catalyst: GST (GSTP1)
Followed by: step 2, step 3

Step 2: Transport
GS-conjugates [cytoplasm] → GS-conjugates [extracellular region]
Enzyme or catalyst: Mdr3 (ABCB4)

Step 3: Transport
GS-conjugates [cytoplasm] → GS-conjugates [extracellular region]
Enzyme or catalyst: Mrp1 (ABCC1)

Step 4: Transport
1,2-diacyl-sn-glycero-3-phosphocholine [extracellular region] → 1,2-diacyl-sn-glycero-3-phosphocholine [cytoplasm]
Enzyme or catalyst: Mdr3 (ABCB4)

Step 5: Transport
Bile salts [extracellular region] → Bile salts [cytoplasm]
Enzyme or catalyst: Mrp3 (ABCC3)

Step 6: Transport
Hydrophobic compounds [extracellular region] → Hydrophobic compounds [cytoplasm]
Enzyme or catalyst: Mdr1b (ABCB1)

Step 7: Transport
Bile salts [extracellular region] → Bile salts [cytoplasm]
Enzyme or catalyst: Bsep (ABCB11)

Genes (6): ABCB1, ABCB11, ABCB4, ABCC1, ABCC3, GSTP1